Vps54 mouse PMID:17434459
GO-CAM causal activity model. Organism: Mus musculus.

Activities:
1. activity of Vps54 [mutant phenotype: PMID 17434459]
   occurs in: motor neuron [PMID 17434459]
   part of: gene expression [PMID 17434459]

2. activity of Trp53 [mutant phenotype: PMID 17434459]
   occurs in: spinal cord [PMID 17434459]
   part of: apoptotic process [PMID 17434459]

3. activity of Trp53 [mutant phenotype: PMID 17434459]
   occurs in: spinal cord [PMID 17434459]

Gene products: Trp53, Vps54